Receptor: Ptgir
Organism: Mus musculus
Protein name: Prostacyclin receptor

Ligands in cell-cell communication lists:
- Gnas (Protein ALEX): listed by Baccin 2020, Cain 2020, OmniPath ligrecextra, Skelly 2018; secreted ligand; curators' verdict: not expressed; PMID 16460020, 12488443, 11895442, 16114876, 16352729, 38335293
- Ghrl (Appetite-regulating hormone): listed by LIANA mouse consensus, NicheNet v1; predicted
- Adcyap1 (Pituitary adenylate cyclase-activating polypeptide): listed by NicheNet v1; predicted
- Adm (Pro-adrenomedullin): listed by NicheNet v1; predicted
- Adm2 (Protein ADM2): listed by NicheNet v1; predicted
- Avp (Vasopressin-neurophysin 2-copeptin): listed by NicheNet v1; predicted
- Calca (Calcitonin gene-related peptide 1): listed by NicheNet v1; predicted
- Calcb (Calcitonin gene-related peptide 2): listed by NicheNet v1; predicted
- Cga (Glycoprotein hormones alpha chain): listed by NicheNet v1; predicted
- Crh (Corticotropin-releasing hormone): listed by NicheNet v1; predicted
- Fshb (Follitropin subunit beta): listed by NicheNet v1; predicted
- Gcg (Pro-glucagon): listed by NicheNet v1; predicted
- Ghrh (Somatoliberin): listed by NicheNet v1; predicted
- Gip (Gastric inhibitory polypeptide): listed by NicheNet v1; predicted
- Iapp (Islet amyloid polypeptide): listed by NicheNet v1; predicted
- Insl3 (Insulin-like 3): listed by NicheNet v1; predicted
- Lhb (Lutropin subunit beta): listed by NicheNet v1; predicted
- PGI2 (made or released through Ptgis): listed by CellChatDB v2; Prostaglandin signalling; non-protein signaling; PMID 34949672, 21508345
- Pomc (Pro-opiomelanocortin): listed by NicheNet v1; predicted
- Prostaglandin I2: listed by MEBOCOST; metabolite receptor
- Pth (Parathyroid hormone): listed by NicheNet v1; predicted
- Pthlh (Parathyroid hormone-related protein): listed by NicheNet v1; predicted
- Rln1 (Prorelaxin 1): listed by NicheNet v1; predicted
- Rln3 (Relaxin-3): listed by NicheNet v1; predicted
- Sct (Secretin): listed by NicheNet v1; predicted
- Tshb (Thyrotropin subunit beta): listed by NicheNet v1; predicted
- Vip (VIP peptides): listed by NicheNet v1; predicted